KRAS
Class: enzyme
Family: RAS subfamily
Genes: human KRAS; mouse Kras; rat Kras

Ligands:
1. Approved drug: adagrasib (inhibitor, inhibition; pKi 5.4; human; PMID 32250617)
2. Approved drug: adagrasib (inhibitor, inhibition; pKi 8.7; human; PMID 38717075)
3. Approved drug: daraxonrasib (inhibitor, inhibition; pKd 6.4; human; PMID 38593348)
4. Approved drug: daraxonrasib (inhibitor, inhibition; pKd 6.9; human; PMID 38593348)
5. Approved drug: daraxonrasib (inhibitor, inhibition; pKd 6.8; human; PMID 38593348)
6. Approved drug: fulzerasib (inhibitor, inhibition; pIC50 7.6; human)
7. Approved drug: garsorasib (inhibitor, inhibition, selective; pIC50 7.8; human; PMID 37158138)
8. Approved drug: lonafarnib (inhibitor, inhibition; pIC50 8.3; human; PMID 9810004)
9. Approved drug: sosimerasib (inhibitor, inhibition; pIC50 8.1; human)
10. Approved drug: sotorasib (inhibitor, inhibition; pKi 10.4; human; PMID 31820981, 38717075)
11. AMG410 (allosteric modulator, inhibition; pIC50 8.5; human)
12. AMG410 (allosteric modulator, inhibition; pKd 9.0; human)
13. AMG410 (allosteric modulator, inhibition; pKd 7.7; human)
14. AZD4625 (allosteric modulator, negative; pIC50 8.5; human; PMID 35471939)
15. ARS-1620 (inhibitor, inhibition; pIC50 6.9; human; PMID 29373830)
16. ASP2453 (inhibitor, inhibition; pIC50 7.4; human; PMID 34795410)
17. BI-0474 (inhibitor, inhibition; pKi 8.6; human; PMID 36300829)
18. BI-2493 (inhibitor, inhibition; pKd 8.0; human; PMID 37258666)
19. ERAS-5024 (inhibitor, inhibition; pIC50 8.4; human; PMID 37849557)
20. ERAS-5024 (inhibitor, inhibition; pIC50 9.1; human; PMID 37849557)
21. LUNA18 (inhibitor, inhibition; pKd 10.4; human; PMID 37463267)
22. LUNA18 (inhibitor, inhibition; pIC50 8.9; human; PMID 37463267)
23. LY3499446 (inhibitor, inhibition; human)
24. MRTX1133 (inhibitor, inhibition; pKd 12.7; human; PMID 34889605)
25. QTX3034 (inhibitor, inhibition; pIC50 8.0; human)
26. compound 15 [PMID: 41769711] (inhibitor, inhibition; pIC50 9.3; human; PMID 41769711)
27. compound 15 [PMID: 41769711] (inhibitor, inhibition; pIC50 7.8; human; PMID 41769711)
28. compound 25 [PMID: 32023060] (inhibitor, inhibition; pIC50 8.3; human; PMID 32023060)
29. compound 39 [PMID: 41770619] (inhibitor, inhibition; pIC50 7.1; human; PMID 41770619)
30. divarasib (inhibitor, inhibition; pKd 12.6; human; PMID 41766690)
31. divarasib (inhibitor, inhibition; pIC50 8.0; human)
32. elisrasib (inhibitor, inhibition; pKi 10.2; human; PMID 38717075)
33. olomorasib (inhibitor, inhibition; pIC50 9.0; human; PMID 40640254)
34. opnurasib (inhibitor, inhibition; pIC50 7.8; human)
35. CW-10201 (binding; human; PROTAC degrader; selectivity for G12V/D KRAS mutants)